Aluminum hydroxide and magnesium hydroxide
KEGG drug D04393
Also called: Aluminum hydroxide and magnesium hydroxide; Maalox (TN); Sakloft (TN)

[Properties]
* Component: (Aluminum hydroxide, dried | Aluminum hydroxide), Magnesium hydroxide

[Efficacy]
* Antacid, Anti-ulcerative

[Interactions]
* DDI search

[Class]
* Gastrointestinal agent
* DG01975  Agents for peptic ulcer
* DG01954  Antacid
* DG01680  Aluminum compounds antacid

[Classification]
* Therapeutic category of drugs in Japan > 2  Agents affecting individual organs > 23  Digestive organ agents > 234  Antacids > 2349  Others
* Drug groups > Gastrointestinal agent > DG01975  Agents for peptic ulcer > DG01954  Antacid > DG01680  Aluminum compounds antacid

[Comment]
* Use of granules for suspension: Aluminium hydroxide, dride
* Use of liquid: Aluminum hydroxide
* Therapeutic category: 2349
* Product: D04393<JP>

[Cross-references]
* PubChem: 17398090
